# decernotinib
Type: synthetic organic

Targets:
Janus kinase 1 [JAK1] (inhibitor, inhibition; pIC50 7.9; human; PMID 24417533)
Janus kinase 1 [JAK1] (inhibitor, inhibition; pIC50 6.9; human; PMID 24417533)
Janus kinase 2 [JAK2] (inhibitor, inhibition; pIC50 7.6; human; PMID 24417533)
Janus kinase 2 [JAK2] (inhibitor, inhibition; pIC50 6.2; human; PMID 24417533)
Janus kinase 3 [JAK3] (inhibitor, inhibition; pIC50 7.1; human; PMID 24417533)
Janus kinase 3 [JAK3] (inhibitor, inhibition, selective; pIC50 8.9; human; PMID 24417533)